IMP biosynthesis via de novo pathway in Salmonella gallinarum (strain 287/91 / NCTC 13346)

Class: Purine metabolism

Sub-pathway: 5-amino-1-(5-phospho-D-ribosyl)imidazole-4-carboxamide from 5-amino-1-(5-phospho-D-ribosyl)imidazole-4-carboxylate
Step 1 of 2: Phosphoribosylaminoimidazole-succinocarboxamide synthase, gene purC (SG2517), UniProt B5RCV7, EC 6.3.2.6
  5-amino-1-(5-phospho-D-ribosyl)imidazole-4-carboxylate + L-aspartate + ATP = (2S)-2-[5-amino-1-(5-phospho-beta-D-ribosyl)imidazole-4-carboxamido]succinate + ADP + phosphate + 2 H(+) [RHEA:22628]
  Evidence for the pathway: by sequence model

Sub-pathway: 5-formamido-1-(5-phospho-D-ribosyl)imidazole-4-carboxamide from 5-amino-1-(5-phospho-D-ribosyl)imidazole-4-carboxamide (10-formyl THF route)
Step 1 of 1: Bifunctional purine biosynthesis protein PurH, gene purH (SG3430), UniProt B5RFH8, EC 2.1.2.3, 3.5.4.10
  (6R)-10-formyltetrahydrofolate + 5-amino-1-(5-phospho-beta-D-ribosyl)imidazole-4-carboxamide = 5-formamido-1-(5-phospho-D-ribosyl)imidazole-4-carboxamide + (6S)-5,6,7,8-tetrahydrofolate [RHEA:22192]
  IMP + H2O = 5-formamido-1-(5-phospho-D-ribosyl)imidazole-4-carboxamide [RHEA:18445]
  Evidence for the pathway: by sequence model

Sub-pathway: IMP from 5-formamido-1-(5-phospho-D-ribosyl)imidazole-4-carboxamide
Step 1 of 1: Bifunctional purine biosynthesis protein PurH, gene purH (SG3430), UniProt B5RFH8, EC 2.1.2.3, 3.5.4.10
  (6R)-10-formyltetrahydrofolate + 5-amino-1-(5-phospho-beta-D-ribosyl)imidazole-4-carboxamide = 5-formamido-1-(5-phospho-D-ribosyl)imidazole-4-carboxamide + (6S)-5,6,7,8-tetrahydrofolate [RHEA:22192]
  IMP + H2O = 5-formamido-1-(5-phospho-D-ribosyl)imidazole-4-carboxamide [RHEA:18445]
  Evidence for the pathway: by sequence model
